MNXR136573: heptaprenyl diphosphate synthase component II

Reaction: 4 diphosphate + trans-heptaprenyl diphosphate = (2E,6E)-farnesyl diphosphate + 4 isopentenyl diphosphate
Not balanced or not checked.
Compounds:
- diphosphate (MNXM11; chebi:33019), HO7P2, charge -3, SMILES [H]OP(=O)([O-])OP(=O)([O-])[O-]
- trans-heptaprenyl diphosphate (MNXM13140; seedM:cpd16218)
- (2E,6E)-farnesyl diphosphate (MNXM1363833; chebi:175763), C15H25O7P2, charge -3, SMILES CC(C)=CCC/C(C)=C/CC/C(C)=C/COP(=O)([O-])OP(=O)([O-])[O-]
- isopentenyl diphosphate (MNXM83; chebi:128769), C5H9O7P2, charge -3, SMILES C=C(C)CCOP(=O)([O-])OP(=O)([O-])[O-]

The same reaction in each source database:
- ModelSEED rxn11242 (heptaprenyl diphosphate synthase component II; prenyl transferase; rll_216): 4 Isopentenyldiphosphate + Farnesyldiphosphate = 4 PPi + trans-heptaprenyl diphosphate
